Text mining of the figure suggests these Homo sapiens genes: MYD88, IRAK1, IRAK4, CYLD, TAB2, TAB3, TNF, CCL2, ICAM1, TRAF6, DROSHA, KDM6A, KDM6B, MYC, ELK1, ETS1, AGO2, EGFR

Caption: miRNA-mediated negative feedback loop of macrophage polarization to M1 type. TLR on the macrophage cell membrane, stimulated by bacterial LPS, activates NF-κB pathway, which in turn promotes the formation of miR-146a, and the formation of miR-146a inhibits NF-κB pathway by inhibiting IRAK1 and TRAF6. Expression and function are two distinct concepts for the same miRNA family members.
Paper: The Regulatory Role of MicroRNAs on Phagocytes: A Potential Therapeutic Target for Chronic Diseases. Yongbo Wang, et al. Front Immunol. 2022;13:901166. PMC9130478, F3
Pathway figure: Regulatory Role of MicroRNAs on Phagocytes: A Potential Therapeutic Target for Chronic Diseases
